Thiourea
Solea senegalensis, Comparative Toxicogenomics Database, MeSH D013890

Thiourea results in decreased expression of mRNA:
- GAPDH1 (PMID 17590286)
- THRB (PMID 19028494)

Thiourea results in increased expression of mRNA:
- TG, TSHB (PMID 17888916)

Thiourea results in decreased expression of mRNA alternative form:
- THRB (PMID 19028494)

Interactions in context:
- Thyroxine inhibits the reaction [Thiourea results in increased expression of TG mRNA] (PMID 17888916)
- Thyroxine inhibits the reaction [Thiourea results in decreased expression of THRB mRNA] (PMID 19028494)
- Thyroxine inhibits the reaction [Thiourea results in decreased expression of THRB mRNA alternative form] (PMID 19028494)
- Thyroxine inhibits the reaction [Thiourea results in increased expression of TSHB mRNA] (PMID 17888916)
